Reaction: H2O + 2-hydroxy-dATP <-> Diphosphate + 2-hydroxy-dAMP (SABIO-RK)

Homo sapiens: 2-hydroxy-dATP diphosphatase (EC 3.6.1.56), NUDT1 (P36639). Source: The oxidized forms of dATP are substrates for the human MutT homologue, the hMTH1 protein (PMID 10373420).
  - 2-hydroxy-dATP + H2O => Diphosphate + 2-hydroxy-dAMP; rate law Michaelis-Menten; recombinant; pH 8, 30 °C; concentration(2-hydroxy-dATP) 1e-06 to 2e-05 M, kcat 13.9 s^-1, concentration(unknown compound) 1e-09 M, kcat/Km(2-hydroxy-dATP) 1.68e+06 M^-1 s^-1, Km(2-hydroxy-dATP) 8.3e-06 M
  - 2-hydroxy-dATP + H2O => 2-hydroxy-dAMP + Diphosphate; rate law Michaelis-Menten; recombinant; pH 7.2, 30 °C; kcat/Km(2-hydroxy-dATP) 8.3e+05 M^-1 s^-1, concentration(unknown compound) 1e-09 M, concentration(2-hydroxy-dATP) 1e-06 to 2e-05 M, Km(2-hydroxy-dATP) 5.7e-06 M, kcat 4.7 s^-1
  - 2-hydroxy-dATP + H2O => 2-hydroxy-dAMP + Diphosphate; inhibited by 8-hydroxy-dGDP; rate law Competitive inhibition; recombinant; pH 8, 30 °C; concentration(2-hydroxy-dATP) 1e-06 to 1e-05 M, concentration(8-hydroxy-dGDP) 0 to 5e-07 M, concentration(unknown compound) 1e-09 M, Ki(8-hydroxy-dGDP) 7.2e-07 M
  - H2O + 2-hydroxy-dATP => 2-hydroxy-dAMP + Diphosphate; inhibited by 2-hydroxy-dADP; rate law Competitive inhibition; recombinant; pH 8, 30 °C; Ki(2-hydroxy-dADP) 2.2e-07 M, concentration(2-hydroxy-dADP) 0 to 5e-07 M, concentration(unknown compound) 1e-09 M, concentration(2-hydroxy-dATP) 1e-06 to 1e-05 M
  - H2O + 2-hydroxy-dATP => 2-hydroxy-dAMP + Diphosphate; inhibited by 8-hydroxy-dGTP; rate law Competitive inhibition; recombinant; pH 8, 30 °C; Ki(8-hydroxy-dGTP) 1.29e-05 M, concentration(unknown compound) 1e-09 M, concentration(2-hydroxy-dATP) 1e-06 to 1e-05 M, concentration(8-hydroxy-dGTP) 0 to 5e-07 M